OR4A16 (Homo sapiens): relations recorded in Comparative Toxicogenomics Database
Gene-to-gene relations here were derived automatically, often by joining two papers through a shared chemical. They need not mean that one gene acts on the other.

OR4A16 is affected by 4,4'-sulfonyldiphenol [PMID 31601247]; CGP 52608 [PMID 28238834]; benzo[a]pyrene [PMID 27901495].
OR4A16 is in a complex with RORA.